Pathway: tricarboxylic acid cycle
Organism: Psychrobacter arcticus (strain DSM 17307 / VKM B-2377 / 273-4)

Class: Carbohydrate metabolism

Sub-pathway: succinate from succinyl-CoA (ligase route)
Step 1 of 1: Succinate--CoA ligase [ADP-forming] subunit beta, gene sucC (Psyc_0105), UniProt Q4FVH9, EC 6.2.1.5
  succinyl-CoA + ADP + phosphate => succinate + ATP + CoA [RHEA:17661]
  succinyl-CoA + GDP + phosphate => GTP + succinate + CoA [RHEA:22120]
  Cofactors: Mg(2+)
  Function: Succinyl-CoA synthetase functions in the citric acid cycle (TCA), coupling the hydrolysis of succinyl-CoA to the synthesis of either ATP or GTP and thus represents the only step of substrate-level phosphorylation in the TCA. The beta subunit provides nucleotide specificity of the enzyme and binds the substrate succinate, while the binding sites for coenzyme A and phosphate are found in the alpha subunit.
  Evidence for the pathway: by sequence model
